Curated chemical-gene interactions, Comparative Toxicogenomics Database
Organism: Homo sapiens

The compound results in decreased activity of protein:
- CYP17A1 (PMID 31330226)
- CYP19A1 (PMID 15554355)
- CYP2C19 (PMID 21349323)
- CYP2C9 (PMID 15328084)
- CYP3A4 (PMID 15135088)
- CYP51A1 (PMID 16989930)
- KCNH2 (PMID 28551711)
- NR1I2 (PMID 17438109)

The compound results in decreased expression of mRNA:
- NR1I2, NR1I3, TAT (PMID 16608920)
- IL4, IL5 (PMID 11886533)

The compound results in increased activity of protein:
- ADCY9 (PMID 30607468)
- NR1I2 (PMID 28259787)

The compound results in increased expression of protein:
- CTSD, SQSTM1 (PMID 32981224)

The compound results in decreased secretion of protein:
- IL4, IL5 (PMID 11886533)

The compound results in increased activity of protein alternative form:
- ADCY9 (PMID 30607468)

The compound results in decreased phosphorylation of protein:
- AKT1 (PMID 32981224)

The compound binds to protein:
- CYP2C9 (PMID 29621561)

The compound binds to protein alternative form:
- CYP2C9 (PMID 29621561)

The compound results in increased expression of mRNA:
- CYP3A4 (PMID 17998298)

The compound results in increased lipidation of protein:
- MAP1LC3B (PMID 32981224)

Interactions in context:
- the compound inhibits the reaction [ABCB1 protein results in increased secretion of fluorexon] (PMID 12235267)
- the compound inhibits the reaction [ABCB1 protein results in increased secretion of Vinblastine] (PMID 12235267)
- Calcium inhibits the reaction [the compound results in increased activity of ADCY9 protein] (PMID 30607468)
- [Isoproterenol co-treated with the compound] results in increased activity of ADCY9 protein alternative form (PMID 30607468)
- Tacrolimus inhibits the reaction [Calcium inhibits the reaction [the compound results in increased activity of ADCY9 protein]] (PMID 30607468)
- [3-methyladenine co-treated with the compound] results in increased cleavage of CASP3 protein (PMID 32981224)
- the compound inhibits the reaction [CYP2A13 protein results in increased metabolism of 4-(N-methyl-N-nitrosamino)-1-(3-pyridyl)-1-butanone] (PMID 18669584)
- the compound inhibits the reaction [CYP2C9 protein affects the metabolism of Diclofenac] (PMID 16081671)
- the compound inhibits the reaction [CYP2C9 protein results in increased hydroxylation of Phenytoin] (PMID 33961833)
- the compound inhibits the reaction [[CYP2C9 protein results in increased hydroxylation of Phenytoin] which results in increased abundance of hydroxyphenytoin] (PMID 33961833)
- the compound inhibits the reaction [CYP3A4 protein results in increased oxidation of 7-benzyloxy-4-trifluoromethylcoumarin] (PMID 19299527)
- the compound promotes the reaction [NR1I2 results in increased expression of CYP3A4 mRNA] (PMID 17998298)
- CYP51A1 gene results in decreased susceptibility to the compound (PMID 18694951)
- 1-Methyl-3-isobutylxanthine inhibits the reaction [the compound results in decreased expression of IL4 mRNA] (PMID 11886533)
- 1-Methyl-3-isobutylxanthine inhibits the reaction [the compound results in decreased secretion of IL4 protein] (PMID 11886533)
- Bucladesine inhibits the reaction [the compound results in decreased expression of IL4 mRNA] (PMID 11886533)
- Bucladesine inhibits the reaction [the compound results in decreased secretion of IL4 protein] (PMID 11886533)
- Colforsin inhibits the reaction [the compound results in decreased expression of IL4 mRNA] (PMID 11886533)
- Colforsin inhibits the reaction [the compound results in decreased secretion of IL4 protein] (PMID 11886533)
- 1-Methyl-3-isobutylxanthine inhibits the reaction [the compound results in decreased expression of IL5 mRNA] (PMID 11886533)
- 1-Methyl-3-isobutylxanthine inhibits the reaction [the compound results in decreased secretion of IL5 protein] (PMID 11886533)
- Bucladesine inhibits the reaction [the compound results in decreased expression of IL5 mRNA] (PMID 11886533)
- Bucladesine inhibits the reaction [the compound results in decreased secretion of IL5 protein] (PMID 11886533)
- Colforsin inhibits the reaction [the compound results in decreased expression of IL5 mRNA] (PMID 11886533)
- Colforsin inhibits the reaction [the compound results in decreased secretion of IL5 protein] (PMID 11886533)
- [bafilomycin A1 co-treated with the compound] results in increased expression of MAP1LC3B protein (PMID 32981224)
- bafilomycin A1 promotes the reaction [the compound results in increased lipidation of MAP1LC3B protein] (PMID 32981224)
- the compound promotes the reaction [NR1I2 protein binds to NCOA1 protein] (PMID 17998298)
- the compound promotes the reaction [Rifampin results in increased expression of NCOA1 mRNA] (PMID 17998298)
- the compound binds to and results in increased activity of NR1I2 protein (PMID 17998298)
- the compound inhibits the reaction [Rifampin results in increased activity of NR1I2 protein] (PMID 17438109)
- the compound inhibits the reaction [Dexamethasone binds to and results in increased activity of NR3C1 protein] (PMID 16608920)
- the compound inhibits the reaction [SLC22A2 protein results in increased uptake of 4-(4-dimethylaminostyryl)-1-methylpyridinium] (PMID 21599003)
- bafilomycin A1 promotes the reaction [the compound results in increased expression of SQSTM1 protein] (PMID 32981224)
- the compound inhibits the reaction [Adenosine Diphosphate Ribose results in increased activity of TRPM2 protein] (PMID 18204483)

Effects on cell and tissue processes:
- the compound results in decreased activation of adenylate cyclase activity, in T-Lymphocytes, Cells, Cultured (PMID 11886533)
- the compound results in decreased activation of protein kinase A activity, in T-Lymphocytes, Cells, Cultured (PMID 11886533)
- 3-methyladenine promotes the reaction [the compound results in increased apoptotic process], in Urinary Bladder, Cell Line, Tumor (PMID 32981224)
- the compound results in increased apoptotic process, in Urinary Bladder, Cell Line, Tumor (PMID 32981224)
- [the compound results in increased positive regulation of autophagosome maturation] which results in increased autolysosome, in Urinary Bladder, Cell Line, Tumor (PMID 32981224)
- the compound results in increased autophagosome assembly, in Urinary Bladder, Cell Line, Tumor (PMID 32981224)
- the compound affects cAMP biosynthetic process, in T-Lymphocytes, Cells, Cultured (PMID 11886533)
- 3-methyladenine promotes the reaction [the compound results in decreased cellular metabolic process], in Urinary Bladder, Cell Line, Tumor (PMID 32981224)
- the compound results in decreased cellular metabolic process, in Urinary Bladder, Cell Line, Tumor (PMID 32981224)
- the compound results in increased lysosome organization, in Urinary Bladder, Cell Line, Tumor (PMID 32981224)
- the compound results in increased negative regulation of cell population proliferation, in Adrenal Cortex, Cell Line, Tumor (PMID 31330226)
- [the compound results in decreased activity of CYP17A1 protein] which results in increased negative regulation of lyase activity, in Adrenal Cortex, Cell Line, Tumor (PMID 31330226)
- [[the compound results in decreased activity of CYP17A1 protein] which results in increased negative regulation of lyase activity] which results in decreased chemical synthesis of Androstenedione, in Adrenal Cortex, Cell Line, Tumor (PMID 31330226)
- [[the compound results in decreased activity of CYP17A1 protein] which results in increased negative regulation of lyase activity] which results in decreased metabolism of 17-alpha-Hydroxyprogesterone, in Adrenal Cortex, Cell Line, Tumor (PMID 31330226)
- [the compound results in decreased activity of CYP17A1 protein] which results in increased negative regulation of oxidoreductase activity, in Adrenal Cortex, Cell Line, Tumor (PMID 31330226)
- [[the compound results in decreased activity of CYP17A1 protein] which results in increased negative regulation of oxidoreductase activity] which results in decreased chemical synthesis of 17-alpha-Hydroxyprogesterone, in Adrenal Cortex, Cell Line, Tumor (PMID 31330226)
- [[the compound results in decreased activity of CYP17A1 protein] which results in increased negative regulation of oxidoreductase activity] which results in decreased hydroxylation of Progesterone, in Adrenal Cortex, Cell Line, Tumor (PMID 31330226)
- the compound results in increased positive regulation of autophagosome maturation, in Urinary Bladder, Cell Line, Tumor (PMID 32981224)
- the compound inhibits the reaction [Ionomycin results in increased positive regulation of cation channel activity], in Lens, Crystalline, Epithelial Cells, Cells, Cultured (PMID 28603015)
- CYP51A1 gene inhibits the reaction [the compound results in decreased positive regulation of cell population proliferation] (PMID 18694951)
- the compound affects regulation of steroid hormone biosynthetic process, in Adrenal Cortex, Cell Line, Tumor (PMID 31330226)
- [the compound affects regulation of steroid hormone biosynthetic process] which results in decreased abundance of Androstenedione, in Adrenal Cortex, Cell Line, Tumor (PMID 31330226)
- [the compound affects regulation of steroid hormone biosynthetic process] which results in decreased abundance of Cortisone, in Adrenal Cortex, Cell Line, Tumor (PMID 31330226)
- [the compound affects regulation of steroid hormone biosynthetic process] which results in decreased abundance of Dehydroepiandrosterone, in Adrenal Cortex, Cell Line, Tumor (PMID 31330226)
- [the compound affects regulation of steroid hormone biosynthetic process] which results in decreased abundance of Estradiol, in Adrenal Cortex, Cell Line, Tumor (PMID 31330226)
- [the compound affects regulation of steroid hormone biosynthetic process] which results in decreased abundance of Estrone, in Adrenal Cortex, Cell Line, Tumor (PMID 31330226)
- [the compound affects regulation of steroid hormone biosynthetic process] which results in decreased abundance of Testosterone, in Adrenal Cortex, Cell Line, Tumor (PMID 31330226)
- [the compound affects regulation of steroid hormone biosynthetic process] which results in increased abundance of 17-alpha-Hydroxyprogesterone, in Adrenal Cortex, Cell Line, Tumor (PMID 31330226)
- [the compound affects regulation of steroid hormone biosynthetic process] which results in increased abundance of Corticosterone, in Adrenal Cortex, Cell Line, Tumor (PMID 31330226)
- [the compound affects regulation of steroid hormone biosynthetic process] which results in increased abundance of Desoxycorticosterone, in Adrenal Cortex, Cell Line, Tumor (PMID 31330226)
- [the compound affects regulation of steroid hormone biosynthetic process] which results in increased abundance of Pregnenolone, in Adrenal Cortex, Cell Line, Tumor (PMID 31330226)
- [the compound affects regulation of steroid hormone biosynthetic process] which results in increased abundance of Progesterone, in Adrenal Cortex, Cell Line, Tumor (PMID 31330226)
- the compound inhibits the reaction [Nicorandil results in increased vasodilation], in Forearm, Blood Vessels (PMID 15772515)

Compound: Miconazole (MeSH D008825)
